Curated chemical-gene interactions, Comparative Toxicogenomics Database
Organism: Mus musculus

The compound results in increased expression of protein:
- Mmp2 (PMID 18569616)

Interactions in context:
- the compound inhibits the reaction [Zinc results in increased expression of BDNF mRNA] (PMID 21615740)
- the compound inhibits the reaction [Zinc results in increased expression of BDNF protein] (PMID 21615740)
- [the compound results in increased expression of MMP2 protein] which results in increased activity of MMP2 protein (PMID 18569616)
- [the compound results in increased expression of MMP2 protein] which results in increased expression of MMP2 protein modified form (PMID 18569616)
- the compound inhibits the reaction [Zinc results in increased expression of PLAT mRNA] (PMID 21615740)
- the compound inhibits the reaction [Zinc results in increased expression of PLAT protein] (PMID 21615740)
- the compound inhibits the reaction [Zinc results in increased expression of PLG mRNA] (PMID 21615740)
- the compound inhibits the reaction [Zinc results in increased expression of PLG protein] (PMID 21615740)

Compound: 4-aminophenylmercuriacetate (MeSH C010024)
